Proposed direct role of HTRA1 in bone formation
Molecular structure and the role of high‐temperature requirement protein 1 in skeletal disorders and cancers. Yihe Li, et al. Cell Prolif. 2020 Feb;53(2):e12746. PMC7048211, Figure 4

Proposed direct role of HTRA1 in bone formation. HTRA1 regulates TGF‐β/BMP signalling pathway, and ATRA signalling in osteoblastic cells. HTRA1 appears to play a dual effect in inhibition or promotion of bone formation

Candidate Homo sapiens genes, from OCR of the figure and alias matching: TRA, BMP2, IBSP, BMP4, BMP5, MTOR, SMAD2, SMAD5, SMAD1, SMAD4
